Oxidative Phosphorylation System (OXPHOS)
Mitochondria: a new therapeutic target in chronic kidney disease. Simona Granata, et al. Nutr Metab (Lond). 2015;12:49. PMC4660721, F1

Oxidative Phosphorylation System (OXPHOS). Electrons derived from cellular metabolism reach complex I or complex II through NADH or FADH2, respectively. These electrons are then transferred to coenzyme Q (ubiquinone), a carrier of electrons from complex I or II, to III. In the latter, particles are shifted form cytochrome b to cytochrome c with a consequent transfer to Complex IV (cytochrome oxidase) where they reduce O2. This electrons transport through mitochondrial complexes is coupled to shipment of protons in the intermembrane space. The electrochemical gradient generated is used by Complex V for ATP synthesis. Adapted from the KEGG Oxidative phosphorylation pathway (Reference number: 00190, http://www.genome.jp/kegg-bin/show_pathway?map00190)
